Organism: Saccharomyces cerevisiae S288C
Source: CYC2008 curated catalogue

Subunits:
- NOC2
- NOC3

Method: Affinity Capture-Western
References: PMID 11371346

Complex: Noc2p/Noc3p complex